Operon: proVWX
Species: Escherichia coli K-12 MG1655
Database: RegulonDB 14.5
Location: 2804815-2808124, forward strand
Promoter sequences: the transcription start is the capital letter

Genes in order:
1. proV (b2677): glycine betaine ABC transporter ATP binding subunit ProV
2. proW (b2678): glycine betaine ABC transporter membrane subunit ProW
3. proX (b2679): glycine betaine ABC transporter periplasmic binding protein ProX

Transcription units:
- proV; ends at a mapped terminator. Weak evidence, PMID 37978176.
- proW; ends at a mapped terminator. Weak evidence, PMID 37978176.
- proX, from promoter proXp, start -254 from proX, sequence agacgctgatgctggccctttctatggtggtcatcgcctcgatgattgccgtcggcgggtTgggtcagatggtacttcgcg. Weak evidence, PMID 37978176.
- proV, proW, proX, from promoter proVp (sigma38), start -252 from proV, sequence taattcccgccaaatagctttttatcacgcaaataatttgtggtgatctacactgatactCtgttgcattattcgcctgaa; repressed by H-NS. Strong evidence, PMID 2649478, 2649479, 31964733, 12754220.
- proV, proW, proX, from promoter proVp1 (sigma70), start -252 from proV, sequence taattcccgccaaatagctttttatcacgcaaataatttgtggtgatctacactgatactCtgttgcattattcgcctgaa; repressed by H-NS. Strong evidence, PMID 2649478, 2649479, 31964733, 12754220.
- proV, proW, proX, from promoter proVp3 (sigma70), start -60 from proV, sequence ttcatgccacatttgccatcaggggttgcctcagattctcagtatgttagggtagaaaaaAgtgactatttccattgggta; activated by IHF; repressed by StpA, H-NS. Strong evidence, PMID 2649478, 2649479, 31964733, 37978176, 25673659, 12754220.
- proV, proW, proX, from promoter proVp2 (sigma70), start -216 from proV, sequence tttgtggtgatctacactgatactctgttgcattattcgcctgaaaccacaatattcaggCgttttttcgctatctttgac. Unrated evidence, PMID 2649478, 2649479, 31964733, 12754220.
